Protoheme biosynthesis in Ralstonia pickettii (strain 12J)

Class: Porphyrin-containing compound metabolism

Sub-pathway: protoheme from protoporphyrin-IX
Step 1 of 1: Ferrochelatase, gene hemH (Rpic_2877), UniProt B2UBQ0, EC 4.98.1.1
  heme b + 2 H(+) = protoporphyrin IX + Fe(2+) [RHEA:22584]
  Location: Cytoplasm
  Function: Catalyzes the ferrous insertion into protoporphyrin IX.
  Evidence for the pathway: by sequence model
